NAD(+) biosynthesis in Shewanella woodyi (strain ATCC 51908 / MS32)

Class: Cofactor biosynthesis

Sub-pathway: deamido-NAD(+) from nicotinate D-ribonucleotide
Step 1 of 1: Probable nicotinate-nucleotide adenylyltransferase, gene nadD (Swoo_3705), UniProt B1KDW3, EC 2.7.7.18
  nicotinate beta-D-ribonucleotide + ATP + H(+) = deamido-NAD(+) + diphosphate [RHEA:22860]
  Evidence for the pathway: by sequence model

Sub-pathway: NAD(+) from deamido-NAD(+) (ammonia route)
Step 1 of 1: NH(3)-dependent NAD(+) synthetase, gene nadE (Swoo_2791), UniProt B1KJ47, EC 6.3.1.5
  deamido-NAD(+) + NH4(+) + ATP = AMP + diphosphate + NAD(+) + H(+) [RHEA:21188]
  Function: Catalyzes the ATP-dependent amidation of deamido-NAD to form NAD. Uses ammonia as a nitrogen source.
  Evidence for the pathway: by sequence model

Sub-pathway: quinolinate from L-kynurenine
Step 2 of 3: Kynureninase, gene kynU (Swoo_1405), UniProt B1KJM4, EC 3.7.1.3
  L-kynurenine + H2O = anthranilate + L-alanine + H(+) [RHEA:16813]
  3-hydroxy-L-kynurenine + H2O = 3-hydroxyanthranilate + L-alanine + H(+) [RHEA:25143]
  Cofactors: pyridoxal 5'-phosphate
  Function: Catalyzes the cleavage of L-kynurenine (L-Kyn) and L-3-hydroxykynurenine (L-3OHKyn) into anthranilic acid (AA) and 3-hydroxyanthranilic acid (3-OHAA), respectively.
  Evidence for the pathway: by sequence model
Step 3 of 3: 3-hydroxyanthranilate 3,4-dioxygenase, gene nbaC (Swoo_1408), UniProt B1KJM7, EC 1.13.11.6
  3-hydroxyanthranilate + O2 = (2Z,4Z)-2-amino-3-carboxymuconate 6-semialdehyde [RHEA:17953]
  Cofactors: Fe(2+)
  Function: Catalyzes the oxidative ring opening of 3-hydroxyanthranilate to 2-amino-3-carboxymuconate semialdehyde, which spontaneously cyclizes to quinolinate.
  Evidence for the pathway: by sequence model
